Organism: Bos taurus
Type: enzyme
EC: 5.1.1.18, 4.3.1.18, 4.3.1.17
General function: Amino acid transport and metabolism
Specific function: Catalyzes the synthesis of D-serine from L-serine. D-serine is a key coagonist with glutamate at NMDA receptors. Has dehydratase activity towards both L-serine and D-serine (By similarity).

Reactions:
L-Serine => D-Serine

Pathways:
Glycine and Serine Metabolism (SMP0087245)

Associated metabolites:
L-Serine; Magnesium; Pyridoxal 5'-phosphate; D-Serine

Protein: Serine racemase (gene SRR, UniProt A0JNI4, BMDBP00082)